NAD salvage

Organism: Pseudomonas aeruginosa PAO1
Source: PAMDB

Proteins
NH(3)-dependent NAD(+) synthetase (nadE, PA4920); Nicotinate-nucleotide adenylyltransferase (nadD, PA4006)

Metabolites
Adenosine diphosphate; Niacinamide; Phosphate; Nicotinic acid; Water; NADP; Pyrophosphate; Phosphoribosyl pyrophosphate; Ammonium; Adenosine monophosphate; Hydrogen Ion; Adenosine triphosphate; L-Glutamine; Nicotinamide riboside; NAD; Nicotinic acid adenine dinucleotide; L-Glutamic acid